titanium dioxide (part 1 of 2)
Homo sapiens, Comparative Toxicogenomics Database, MeSH C009495

Titanium dioxide results in increased expression of mRNA:
- ABCC2, ABCD1, ACP7, ADORA2A, ADORA2A-AS1, APOBEC3C, ARHGAP33, ASB15, ASGR2, BACH1, BMS1P4, BRCC3, C15orf62, CACNA1I, CD69, CRABP2, CTNS-AS1, CYP2D6, DDX11, DIP2C, DPY19L3, DUOX1, DUXAP10, ECEL1P2, EEF1DP3, ERCC5, FCHSD1, FTMT, GARNL3, GDNF, GGN, GLTPD2, GSTM2, GUCD1, HERC2P9, IFNLR1, IGSF8, IL24, IPO5P1, KIAA1328, KLK6, LEAP2, LIMD2, LIMS2, LINC00174, LINC00954, LINC01049, LINC01275, LINC01559, LINC02728, LINC03124, LRP5, LTBP2, MAST1, MIA2-AS1, MINK1, MIR146A, MMRN2, MON2, NEURL4, NFKBID, NOCT, NPR1, NTRK3, NUP58, OR9H1, PCAT6, PDE2A, PEX5, PLAC1, PLEKHH1, PPP4R1-AS1, PRICKLE3, PTPN22, PYGM, RASSF3, RAVER1, RNF213-AS1, SCAMP4, SERINC2, SH3TC2, SH3TC2-DT, SLC24A1, SLC6A9, SLF2, SNHG4, SPDEF, SPRR2C, SSX4B, STARD13, SYT14, TAF5L, TCF7L2, TMEM14EP, TMEM154, TMEM52, TRIM39, ZC3H18-DT, ZNG1E, ZSCAN30 (PMID 34973136)
- BCAN, C5, CCL2, CCL4, CCL5, CD46, CD72, CLU, CRIM1, CXCL10, CXCL11, CXCL12, DDR2, DST, FAS, FLRT2, FLRT3, FN1, HAPLN4, HMOX2, IL12A, IL13, IL4, IL5, ITGB6, MMP10, MMP7, MMP9, MUC4, OPCML, PCDH17, PRAM1, SIGLEC6, SOD2, STAB2, TNF, TP53 (PMID 19695317)
- IFNA1, IFNGR1, IFNGR2, IKBKB, IL10, IL1B, IL1RAP, IRAK1, IRF1, MAPK14, MAPK8, MYD88, NFKB2, SERPINE1, TGFB1, TLR3, TLR6 (PMID 22342292)
- BECN1, EIF2AK3, ERN1, PINK1, PRKN, SQSTM1 (PMID 30273564)
- ATF6, CANX, EIF2A, HSP90B1, HSPA1A (PMID 39461655)
- CASP1, GSDMD, NLRP3, PYCARD (PMID 39547316)
- ALPL, IBSP, SP7 (PMID 19464052)
- CDKN1A, GADD45A, MDM2 (PMID 21067279)
- ABCB1, ABCC1 (PMID 33766574)
- CASP3, PARP1 (PMID 20362650)
- CXCL8, HMOX1 (PMID 27060086)
- MKI67, SFTPB (PMID 32224134)
- SELE, VCAM1 (PMID 25526690)
- BAX (PMID 19486931)
- BCL2 (PMID 27226226)
- CSF2 (PMID 19464580)
- HDAC10 (PMID 33064449)
- ICAM1 (PMID 34633093)
- ITGAV (PMID 24023007)
- JUN (PMID 39213753)
- PTGS2 (PMID 31068539)

Titanium dioxide results in decreased expression of mRNA:
- ADGRG2, AGXT2, ALDH1A3-AS1, ANKRD30BP2, ANKRD63, ANXA13, APCS, BBOF1, C1orf35, C20orf181, CASC15, CAVIN2, CCDC150, CCDC177, CCDC181, CEBPA, CHST12, COPB2-DT, DCAF8, DCLRE1C, DLX2, DNAH7, EFR3B, EOLA2, EPPK1, ERICH2, F11, FAM217B, FBXO15, FGF7, FOS, HOXD1, IGKV1-5, KCNJ13, LAMC1-AS1, LINC01571, LINC02873, MCIDAS, MEX3B, MIR646HG, MNX1, MYLK, NALF1-IT1, NAT8B, MT-ND6, NLGN4X, NME5, NOX4, OBSCN, PDK4, RIMBP3, SCP2, SLC17A3, SLC47A2, SMIM32, SNAPC3, SNORA22, SOX2, SRP19, ST8SIA4, TCEAL2, THORLNC, TMEM221, ZCCHC17, ZNF233, ZNF518A, ZNF547, ZNF624, ZNF681, ZNF764, ZSWIM3 (PMID 34973136)
- ADORA2A, CHUK, IL6, IRAK2, NFKB1, NFKBIA, NLRC4, TOLLIP, TRAF6 (PMID 22342292)
- BCL2, BCL2L1, ID1, ID3 (PMID 19486931)
- CCNA2, CCNB1, CDK2, CDKN1A (PMID 30910687)
- FADD, HMOX1, HSPA4, TNFRSF1A (PMID 19695317)
- KLF2, KLF4 (PMID 34633093)
- HDAC9 (PMID 33064449)
- KRT6A (PMID 20932892)
- MIR34A (PMID 27226226)

Titanium dioxide results in increased expression of protein:
- CA2, CARS1, CAV1, CAVIN3, CCT4, CLPX, EPRS1, FASN, FKBP4, HK1, HNRNPUL2, IPO7, KRT10, PGRMC1, PML, PPM1G, PRDX5, PRKCSH, PSME3, RPL29, RPLP0, RPLP2, RUVBL2, SAMHD1, SERPINB2, SUPT16H, UCHL3, VAMP3, VPS35 (PMID 30910687)
- AGT, F3, ICAM1, OLR1, PECAM1, SELE, SELP, VCAM1, VEGFA (PMID 22352400)
- GSDMD, IL18, IL1B, NLRP3, PYCARD (PMID 39547316)
- FAS, JUN, PTGS2, RRAS (PMID 30098274)
- BAX, CYCS, TP53 (PMID 20362650)
- CD63, CEACAM8 (PMID 23726862)
- NFKB1, RELA (PMID 31068539)
- BCL2 (PMID 27226226)
- CDKN1A (PMID 39213753)
- HIF1A (PMID 25406100)
- SQSTM1 (PMID 30273564)

Titanium dioxide results in decreased methylation of gene:
- AKT1S1, ATRN, BAX, BCOR, BICDL1, CDC42, CIT, CITED2, CRABP2, DCAF1, DIDO1, DNAJB12, DOT1L, FBXL18, FBXW8, G6PD, GFI1B, GNG4, HBEGF, LOXL2, LTBP2, MAML3, MAN2C1, MARK4, MOCS2-DT, MON2, MXD3, MYC, NEURL4, NFIB, NFKBID, NOTCH1, NR1D1, NRP2, NUAK2, NXNL2, PIGS, PSMD9, PTPRG, RREB1, SFXN3, SLF2, SPECC1L, STARD9, STIM1, TAOK3, TEX261, YLPM1, ZC3H12A (PMID 34973136)

Titanium dioxide results in decreased expression of protein:
- ACAT1, ACTN1, ARCN1, ATP5MG, CAVIN1, CDKN1A, CTSD, CTTN, DNAJB11, EEF1G, EIF4G2, EIF4H, EPS8L2, FDPS, GLUD1, HADHB, HNRNPU, IPO4, KRT1, KRT7, LTA4H, MYBBP1A, NCAPG, NHERF1, NIBAN1, PACSIN3, PLEC, PLS3, RANGAP1, RPL21, RPN1, SERPINH1, SLC1A5, SND1, SOD2, TOMM34, TUBB3 (PMID 30910687)
- CYCS, FADD, FOS, PARP1 (PMID 30098274)
- BCL2 (PMID 20362650)
- CR1 (PMID 23726862)
- NFKBIA (PMID 22352400)

Titanium dioxide results in decreased methylation of promoter:
- APBA1, BCL9L, BCOR, CAPRIN2, CASKIN2, CITED2, CNNM2, DIDO1, EEF1DP3, ELK1, FLYWCH1, GDNF, HYOU1, KIFC3, LIMS2, MACF1, MAFF, MAN2C1, NOTCH1, NR1D1, NRP2, NTRK3, NUAK2, PHKG2, PIP5K1C, PLEC, PTPN23, RAP2B, RASSF3, SELENOI, SLTM, SNORA70, SPATA24, STIM1, TEX261, ZC3H12A, ZNF460 (PMID 34973136)

Titanium dioxide results in increased methylation of gene:
- ALX1, AMD1, CACHD1, CNTLN, EIF3A, FAM20A, FOS, TAMALIN, GUCY1B1, HMBOX1, HOXD3, KRCC1, LEO1, LHX1, MEIS1, MYLK, NFXL1, NR2F1, PBX4, PRKAG2, RIC8B, RLF, SCOC, ST8SIA3, ST8SIA4, THOC2, ZAR1, ZBED1, ZNF233, ZNF74, ZNF786 (PMID 34973136)

Titanium dioxide affects the expression of mRNA:
- BAD, CCL1, CSF3, CXCL1, CXCL8, FOS, IFNG, IL10, IL16, IL17A, IL1A, IL1B, IL1RN, IL2, IL23A, IL25, IL27, IL32, IL6, SCARF1, SERPINE1, SOD1 (PMID 19695317)
- DEK, IBTK, KIF11, SEMA3C, TMED5, TMEM106B (PMID 24023007)
- IL36R, IL37 (PMID 22342292)
- HMBOX1 (PMID 34973136)

Titanium dioxide results in increased methylation of promoter:
- CNTLN, DDX59, EML4, FAM20A, FOS, GRHL1, HOXD3, HP1BP3, LHX1, LRRK2, MEIS1, MIER1, PLSCR4, RTKN2, STAG2, TAF3, THOC2, TMEM121, ZAR1, ZEB1, ZFP36L1 (PMID 34973136)

Titanium dioxide results in increased phosphorylation of protein:
- ALDH1A1, CALR, GADL1, KRT18, NPM1, RAB2A, TUBB, YWHAE, YWHAZ (PMID 21439344)
- MAPK1, MAPK3 (PMID 19486931)
- MAPK14, NFKBIA (PMID 22342292)
- MAPK8, MAPK9 (PMID 30098274)
- AKT1 (PMID 31068539)
- EIF2AK3 (PMID 30273564)
- TP53 (PMID 30126039)

Titanium dioxide results in increased secretion of protein:
- C5, CCL1, CCL3, CCL4, CCL5, CXCL1, CXCL8, ICAM1, IFNG, IL27, IL6 (PMID 20005940)
- ALB, MMP9, MPO (PMID 23726862)
- CCL2 (PMID 25526690)
- CSF2 (PMID 19464580)
- IL1B (PMID 30320338)

Titanium dioxide results in decreased phosphorylation of protein:
- AKR1B1, AKR1B10, AKR1C2, ANXA2, EPHB2, GSTP1, PFN1, PRDX1, SET, VIM (PMID 21439344)
- JUN, MAPK1, MAPK3 (PMID 39213753)

Titanium dioxide results in increased activity of protein:
- CASP3, CASP7 (PMID 19783790)
- MAPK1, MAPK3 (PMID 19695278)
- CASP1 (PMID 30320338)
- CASP9 (PMID 20541599)
- GSR (PMID 35973603)
- MMP9 (PMID 23726862)

Titanium dioxide results in increased expression of:
- IL1B, IL6, PTGS2, TNF (PMID 27225715)
- TP53 (PMID 23111874)

Titanium dioxide results in increased methylation of 3' UTR:
- MEIS1, MINDY2, NR2F1, PTPN2, TRIM38 (PMID 34973136)

Titanium dioxide results in increased cleavage of protein:
- CASP3, CASP9, PARP1 (PMID 20362650)
- CASP7 (PMID 30126039)

Titanium dioxide results in decreased methylation of 3' UTR:
- AGRN, CES2, SFXN3 (PMID 34973136)

Titanium dioxide affects the expression of protein:
- EIF2AK3, ERN1 (PMID 30273564)

Titanium dioxide results in decreased activity of protein:
- CAT (PMID 22210200)

Titanium dioxide affects the localization of protein:
- CYCS (PMID 20362650)

Titanium dioxide results in increased lipidation of protein:
- MAP1LC3B (PMID 31927068)

Titanium dioxide binds to protein:
- MARCO (PMID 18836211)

Interactions in context:
- Glutathione inhibits the reaction [titanium dioxide results in increased expression of ABCB1 mRNA] (PMID 33766574)
- Ketoconazole inhibits the reaction [titanium dioxide results in increased expression of ABCB1 mRNA] (PMID 33766574)
- Glutathione inhibits the reaction [titanium dioxide results in increased expression of ABCC1 mRNA] (PMID 33766574)
- Ketoconazole inhibits the reaction [titanium dioxide results in increased expression of ABCC1 mRNA] (PMID 33766574)
- 2-(4-morpholinyl)-8-phenyl-4H-1-benzopyran-4-one inhibits the reaction [titanium dioxide results in increased phosphorylation of AKT1 protein] (PMID 31068539)
- Acetylcysteine inhibits the reaction [titanium dioxide results in increased phosphorylation of AKT1 protein] (PMID 31068539)
- [Vitallium analog binds to titanium dioxide] which results in decreased expression of ALDH1A1 mRNA (PMID 23825117)
- [Vitallium analog binds to titanium dioxide] which results in decreased expression of BARD1 mRNA (PMID 23825117)
- [Ferrosoferric Oxide binds to titanium dioxide] which results in increased expression of BAX protein (PMID 30098274)
- titanium dioxide inhibits the reaction [[lead nitrate results in increased abundance of Lead] which results in decreased expression of BAX mRNA] (PMID 30738203)
- titanium dioxide inhibits the reaction [[lead nitrate results in increased abundance of Lead] which results in increased expression of BAX mRNA] (PMID 30738203)
- [Ferrosoferric Oxide binds to titanium dioxide] which results in decreased expression of BCL2 protein (PMID 30098274)
- MIR34A mRNA inhibits the reaction [titanium dioxide results in increased expression of BCL2 mRNA] (PMID 27226226)
- MIR34A mRNA inhibits the reaction [titanium dioxide results in increased expression of BCL2 protein] (PMID 27226226)
- [Vitallium analog binds to titanium dioxide] which results in decreased expression of BIRC5 mRNA (PMID 23825117)
- [Vitallium analog binds to titanium dioxide] which results in decreased expression of BMP2 mRNA (PMID 23825117)
- dehydroxymethylepoxyquinomicin inhibits the reaction [titanium dioxide results in increased activity of CASP1 protein] (PMID 30320338)
- titanium dioxide results in increased expression of and results in increased cleavage of CASP1 protein (PMID 39547316)
- Acetylcysteine inhibits the reaction [titanium dioxide results in increased cleavage of CASP3 protein] (PMID 20362650)
- benzyloxycarbonyl-leucyl-glutamyl-histidyl-aspartic acid fluoromethyl ketone inhibits the reaction [titanium dioxide results in increased cleavage of CASP3 protein] (PMID 20362650)
- [Ferrosoferric Oxide binds to titanium dioxide] which results in increased cleavage of CASP3 protein (PMID 30098274)
- titanium dioxide inhibits the reaction [[lead nitrate results in increased abundance of Lead] which results in increased activity of CASP3 protein] (PMID 30738203)
- titanium dioxide inhibits the reaction [[lead nitrate results in increased abundance of Lead] which results in increased expression of CASP3 mRNA] (PMID 30738203)
- [Ferrosoferric Oxide binds to titanium dioxide] which results in increased cleavage of CASP9 protein (PMID 30098274)
- titanium dioxide inhibits the reaction [[lead nitrate results in increased abundance of Lead] which results in increased activity of CASP9 protein] (PMID 30738203)
- titanium dioxide inhibits the reaction [[lead nitrate results in increased abundance of Lead] which results in increased expression of CASP9 mRNA] (PMID 30738203)
- [titanium dioxide co-treated with Cadmium Chloride] results in decreased activity of CAT protein (PMID 21671166)
- titanium dioxide inhibits the reaction [[lead nitrate results in increased abundance of Lead] which results in decreased activity of CAT protein] (PMID 30738203)
- [Silver Compounds binds to [Nitrogen binds to titanium dioxide]] which results in increased secretion of CCL2 protein (PMID 30711708)
- [Silver Compounds binds to [Nitrogen binds to titanium dioxide]] which results in increased secretion of CCL5 protein (PMID 30711708)
- [Vitallium analog binds to titanium dioxide] which results in decreased expression of CCNA2 mRNA (PMID 23825117)
- [Vitallium analog binds to titanium dioxide] which results in decreased expression of CCNB2 mRNA (PMID 23825117)
- [Vitallium analog binds to titanium dioxide] which results in decreased expression of CCND1 mRNA (PMID 23825117)
- [Vitallium analog binds to titanium dioxide] which results in decreased expression of CCNE1 mRNA (PMID 23825117)
- [titanium dioxide co-treated with Tetradecanoylphorbol Acetate] results in decreased expression of CD36 protein (PMID 24746987)
- [Vitallium analog binds to titanium dioxide] which results in increased expression of CDH5 mRNA (PMID 23825117)
- [Vitallium analog binds to titanium dioxide] which results in decreased expression of CDK1 mRNA (PMID 23825117)
- [Vitallium analog binds to titanium dioxide] which results in decreased expression of CDK2 mRNA (PMID 23825117)
- [Vitallium analog binds to titanium dioxide] which results in decreased expression of CDKN2C mRNA (PMID 23825117)
- [Vitallium analog binds to titanium dioxide] which results in decreased expression of CHTF18 mRNA (PMID 23825117)
- [Vitallium analog binds to titanium dioxide] which results in increased expression of COL12A1 mRNA (PMID 23825117)
- [Vitallium analog binds to titanium dioxide] which results in decreased expression of COL13A1 mRNA (PMID 23825117)
- [Vitallium analog binds to titanium dioxide] which results in increased expression of COL18A1 mRNA (PMID 23825117)
- [Silver Compounds binds to [Nitrogen binds to titanium dioxide]] which results in increased secretion of CSF2 protein (PMID 30711708)
- [Silver Compounds binds to [Nitrogen binds to titanium dioxide]] which results in increased secretion of CSF3 protein (PMID 30711708)
- [Silver Compounds binds to [Nitrogen binds to titanium dioxide]] which results in increased secretion of CXCL1 protein (PMID 30711708)
- [Silver Compounds binds to [Nitrogen binds to titanium dioxide]] which results in increased secretion of CXCL8 protein (PMID 30711708)
- [titanium dioxide co-treated with Zinc Oxide] results in increased expression of CXCL8 protein (PMID 21341804)
- titanium dioxide inhibits the reaction [Zinc Oxide results in increased expression of CXCL8 protein] (PMID 21341804)
- [titanium dioxide co-treated with Particulate Matter] results in decreased expression of CYP1B1 mRNA (PMID 19835593)
- [Vitallium analog binds to titanium dioxide] which results in increased expression of DDR2 mRNA (PMID 23825117)
- [Ferrosoferric Oxide binds to titanium dioxide] which results in decreased expression of FADD protein (PMID 30098274)
- [Ferrosoferric Oxide binds to titanium dioxide] which results in increased expression of FAS protein (PMID 30098274)
- [Vitallium analog binds to titanium dioxide] which results in decreased expression of FEN1 mRNA (PMID 23825117)
- [Ferrosoferric Oxide binds to titanium dioxide] which results in increased expression of FOS protein (PMID 30098274)
- titanium dioxide results in decreased expression of and results in decreased phosphorylation of FOS protein (PMID 39213753)
- [Vitallium analog binds to titanium dioxide] which results in increased expression of G6PD mRNA (PMID 23825117)
- [Vitallium analog binds to titanium dioxide] which results in increased expression of GDF15 mRNA (PMID 23825117)
- [Vitallium analog binds to titanium dioxide] which results in increased expression of GJA5 mRNA (PMID 23825117)
- [Vitallium analog binds to titanium dioxide] which results in increased expression of GOT1 mRNA (PMID 23825117)
- Acetylcysteine inhibits the reaction [titanium dioxide results in increased expression of HIF1A protein] (PMID 25406100)
- [Cadmium Chloride co-treated with titanium dioxide] results in increased expression of HMOX1 mRNA (PMID 21671166)
- [Ferrosoferric Oxide binds to titanium dioxide] which results in decreased expression of HMOX1 protein (PMID 30098274)
- [Vitallium analog binds to titanium dioxide] which results in increased expression of HMOX1 mRNA (PMID 23825117)
- [Vitallium analog binds to titanium dioxide] which results in decreased expression of HSPA6 mRNA (PMID 23825117)
- Curcumin inhibits the reaction [titanium dioxide results in increased expression of ICAM1 protein] (PMID 29244817)
- ID1 protein promotes the reaction [titanium dioxide results in increased phosphorylation of MAPK1 protein] (PMID 19486931)
- ID1 protein promotes the reaction [titanium dioxide results in increased phosphorylation of MAPK3 protein] (PMID 19486931)
- ID1 protein results in decreased susceptibility to titanium dioxide (PMID 19486931)
- Acetylcysteine promotes the reaction [titanium dioxide results in increased secretion of IL1B protein] (PMID 30320338)
- Cytochalasin D inhibits the reaction [titanium dioxide results in increased secretion of IL1B protein] (PMID 30320338)
- [dehydroxymethylepoxyquinomicin co-treated with titanium dioxide] results in increased expression of IL1B mRNA (PMID 30320338)
- dehydroxymethylepoxyquinomicin inhibits the reaction [titanium dioxide results in increased secretion of IL1B protein] (PMID 30320338)
- Potassium Chloride inhibits the reaction [titanium dioxide results in increased secretion of IL1B protein] (PMID 30320338)
- [Silver Compounds binds to [Nitrogen binds to titanium dioxide]] which results in increased secretion of IL6 protein (PMID 30711708)
- [Vitallium analog binds to titanium dioxide] which results in increased expression of ITGA5 mRNA (PMID 23825117)
- [Ferrosoferric Oxide binds to titanium dioxide] which results in increased expression of JUN protein (PMID 30098274)
- Acetylcysteine inhibits the reaction [titanium dioxide results in decreased expression of KRT6A mRNA] (PMID 20932892)
- [Vitallium analog binds to titanium dioxide] which results in increased expression of LAMA5 mRNA (PMID 23825117)
- [Vitallium analog binds to titanium dioxide] which results in increased expression of LTBP1 mRNA (PMID 23825117)
- Acetylcysteine inhibits the reaction [titanium dioxide results in increased phosphorylation of MAPK1 protein] (PMID 31068539)
- [Ferrosoferric Oxide binds to titanium dioxide] which results in increased phosphorylation of MAPK1 protein (PMID 30098274)
- [Silver Compounds binds to [Nitrogen binds to titanium dioxide]] which results in increased phosphorylation of MAPK1 protein (PMID 30711708)
- titanium dioxide results in increased activity of and results in increased phosphorylation of MAPK1 protein (PMID 20005940)
- U 0126 inhibits the reaction [titanium dioxide results in increased activity of MAPK1 protein] (PMID 19695278)
- U 0126 inhibits the reaction [titanium dioxide results in increased phosphorylation of MAPK1 protein] (PMID 31068539)
- NFKBIA protein inhibits the reaction [titanium dioxide results in increased phosphorylation of MAPK14 protein] (PMID 22342292)
- Acetylcysteine inhibits the reaction [titanium dioxide results in increased phosphorylation of MAPK3 protein] (PMID 31068539)
- [Ferrosoferric Oxide binds to titanium dioxide] which results in increased phosphorylation of MAPK3 protein (PMID 30098274)
- [Silver Compounds binds to [Nitrogen binds to titanium dioxide]] which results in increased phosphorylation of MAPK3 protein (PMID 30711708)
- titanium dioxide results in increased activity of and results in increased phosphorylation of MAPK3 protein (PMID 20005940)
- U 0126 inhibits the reaction [titanium dioxide results in increased activity of MAPK3 protein] (PMID 19695278)
- U 0126 inhibits the reaction [titanium dioxide results in increased phosphorylation of MAPK3 protein] (PMID 31068539)
- [Vitallium analog binds to titanium dioxide] which results in increased expression of MAPK3 mRNA (PMID 23825117)
- [Ferrosoferric Oxide binds to titanium dioxide] which results in increased phosphorylation of MAPK8 protein (PMID 30098274)
- [Ferrosoferric Oxide binds to titanium dioxide] which results in increased phosphorylation of MAPK9 protein (PMID 30098274)
- Calcium promotes the reaction [titanium dioxide binds to MARCO protein] (PMID 18836211)
- Magnesium promotes the reaction [titanium dioxide binds to MARCO protein] (PMID 18836211)
- [Vitallium analog binds to titanium dioxide] which results in increased expression of MFAP2 mRNA (PMID 23825117)
- [Silver Compounds binds to [Nitrogen binds to titanium dioxide]] which results in increased secretion of MIF protein (PMID 30711708)
- [Vitallium analog binds to titanium dioxide] which results in decreased expression of MKI67 mRNA (PMID 23825117)
- [Vitallium analog binds to titanium dioxide] which results in increased expression of MMP1 mRNA (PMID 23825117)
- [Vitallium analog binds to titanium dioxide] which results in decreased expression of MSH6 mRNA (PMID 23825117)
- 2-(4-morpholinyl)-8-phenyl-4H-1-benzopyran-4-one inhibits the reaction [titanium dioxide results in increased expression of NFKB1 protein] (PMID 31068539)
- Acetylcysteine inhibits the reaction [titanium dioxide results in increased expression of NFKB1 protein] (PMID 31068539)
- U 0126 inhibits the reaction [titanium dioxide results in increased expression of NFKB1 protein] (PMID 31068539)
- titanium dioxide results in increased degradation of and results in increased phosphorylation of NFKBIA protein (PMID 31068539)
- [Ferrosoferric Oxide binds to titanium dioxide] which results in increased expression of NQO1 protein (PMID 30098274)
- [Cadmium Chloride co-treated with titanium dioxide] results in increased expression of OGG1 mRNA (PMID 21671166)
- [Ferrosoferric Oxide binds to titanium dioxide] which results in decreased expression of PARP1 protein (PMID 30098274)
- [Vitallium analog binds to titanium dioxide] which results in decreased expression of PCNA mRNA (PMID 23825117)
- Curcumin inhibits the reaction [titanium dioxide results in increased expression of PECAM1 protein] (PMID 29244817)
- [Vitallium analog binds to titanium dioxide] which results in increased expression of PORCN mRNA (PMID 23825117)
- [Vitallium analog binds to titanium dioxide] which results in increased expression of PSAP mRNA (PMID 23825117)
- 2-(4-morpholinyl)-8-phenyl-4H-1-benzopyran-4-one inhibits the reaction [titanium dioxide results in increased expression of PTGS2 protein] (PMID 31068539)
- Acetylcysteine inhibits the reaction [titanium dioxide results in increased expression of PTGS2 protein] (PMID 31068539)
- [Ferrosoferric Oxide binds to titanium dioxide] which results in increased expression of PTGS2 protein (PMID 30098274)
- U 0126 inhibits the reaction [titanium dioxide results in increased expression of PTGS2 protein] (PMID 31068539)
- [Vitallium analog binds to titanium dioxide] which results in decreased expression of PTGS2 mRNA (PMID 23825117)
- [Vitallium analog binds to titanium dioxide] which results in increased expression of PTGS2 mRNA (PMID 23825117)
